Citrate metabolism in an organism that the file does not name
Subsystem of OptFlux repository model iAP358, a genome-scale metabolic model of an organism that the file does not name. It holds 2 reactions.

- citrate → acetate + oxaloacetate in the cytoplasm. citE, no gene assigned.
- oxaloacetate → pyruvate + CO2 in the cytoplasm. unk, no gene assigned.